Enzyme: Transferred to 1.16.1.7
EC 1.6.99.13
Class: Oxidoreductases > Acting on NADH or NADPH > With unknown physiological acceptors

Comment
- Transferred entry: ferric-chelate reductase. Now EC 1.16.1.7, ferric-chelate reductase

History
- EC 1.6.99.13 created 1992, deleted 2002
